# yuzM->yusN operon

Organism: Bacillus subtilis 168
Source: SubtiWiki

Genes in order:
1. yuzM (BSU_32859): unknown
2. yusN (BSU_32860): unknown

Sigma factor: sigG
